Organism: Homo sapiens

Complexes listed under this subunit:
IHH x2, [this subunit] x2 [PDB; PDB:3n1f]
DHH x3, [this subunit] x3 [PDB; PDB:3n1q]
[this subunit]/SPAG9: SPAG9, [this subunit] [SIGNOR]
PTCH2_[this subunit]_transmembrane_receptor: [this subunit], PTCH2 [CellPhoneDB]

Subunit: CDON